Pathway figure: Dextromethorphan Mediated Bitter Taste Receptor Activation in the Pulmonary Circuit Causes Vasoconstriction
Paper: Dextromethorphan Mediated Bitter Taste Receptor Activation in the Pulmonary Circuit Causes Vasoconstriction. Jasbir D. Upadhyaya, et al. PLoS One. 2014;9(10):e110373. PMC4207743, Figure 7

Caption: In our model we propose that in PASMCs DXM activates the canonical T2R signaling cascade to cause significant increase in IP3 production resulting in increase in global [Ca2+]i levels. The increased [Ca2+]i subsequently leads to activation of myosin light chain kinase (MLCK) thus resulting in an increase in the phosphorylated form of MLC (pMLC). Increase in pMLC ultimately leads to the constrictor effects observed in the pulmonary arterial rings. The molecular mechanism(s) underlying T2R mediated relaxation of the airways was studied by different groups. Deshpande DA, et al, showed that T2R activation results in localized [Ca2+]i mobilization which opens up large-conductance Ca2+ activated K+ (BKca) channels leading to ASM membrane hyperpolarization and relaxation. Recently, Zhang C, et al, demonstrated that activation of T2Rs in airways (resting state) leads to increase in global [Ca2+]i levels, however, these are not sufficient to impact airway contractility. In a second pathway, they proposed bitter tastants inhibit L-type voltage-dependent Ca2+ channels (VDCCs) via a G-protein βγ dependent process, to induce bronchodilation of pre-contracted ASM.
